pak2b (ZFIN:ZDB-GENE-030131-3759)
Organism: Danio rerio
Type: Gene Ontology causal activity model

Annotated activities:
- pak2b acts causally upstream of or within blood vessel development [genetic interaction: PMID 17715297]